L-proline degradation into L-glutamate in Geobacillus kaustophilus (strain HTA426)

Class: Amino-acid degradation

Sub-pathway: L-glutamate from L-proline
Step 2 of 2: 1-pyrroline-5-carboxylate dehydrogenase, gene rocA (GK0187), UniProt Q5L3K8, EC 1.2.1.88
  L-glutamate 5-semialdehyde + NAD(+) + H2O = L-glutamate + NADH + 2 H(+) [RHEA:30235]
  Function: Oxidizes L-glutamate 5-semialdehyde (the open-chain tautomer of 1-pyrroline-5-carboxylate/P5C) to L-glutamate in the second step of proline degradation.
  Evidence for the pathway: by sequence model
